Regulon: FadR regulon
Organism: Shewanella piezotolerans WP3
Source: RegPrecise 3
Regulator type: Transcription factor
Regulation mode: repressor (activator)
Size: 7 genes in 6 operons
Method: comparative genomics reconstruction; positions are relative to the first gene's start codon
Biological process: Fatty acid degradation
Effector: Palmitoyl-CoA; Oleoyl-CoA
Regulator family: GntR/Others
Regulator locus tag: swp_2785
Regulog: FadR - Shewanellaceae

Regulated operons:
- fadI-fadJ. Site: TAATGGTCAGACCTGTT at -100 (score 5.2). Genes: fadI (swp_3140): FadI component of anaerobic fatty acid oxidation complex; fadJ (swp_3139): FadJ component of anaerobic fatty acid oxidation complex.
- fadL. Site: CTCTGGTCGGAGTTGTT at -116 (score 4.2). Genes: fadL (swp_3153): Long-chain fatty acid transport protein.
- SO4716. Site: AACTGGACAGACCTGTT at -265 (score 4.9). Genes: SO4716 (swp_4975): Acetyltransferase, GNAT family.
- SO0572. Site: ATCTGGACTGACCAGTA at -37 (score 4.7). Genes: SO0572 (swp_0563): Enoyl-CoA hydratase (EC 4.2.1.17).
- fadR. Site: CTCTGGTATGATCAGTA at -142 (score 3.6). Genes: fadR (swp_2785): Transcriptional regulator for fatty acid degradation FadR, GntR family.
- fadE. Site: CACAGGTCTGACCACAG at -119 (score 4). Genes: fadE (swp_2312): Acyl-CoA dehydrogenase, short-chain specific (EC 1.3.99.2).
